CueR regulon
Acidovorax avenae subsp. citrulli AAC00-1, RegPrecise 3

Biological process: Copper resistance
Effector: Copper ion, (Cu+)
Regulator family: MerR
Regulator locus tag: Aave_0032
Regulog: CueR - Comamonadaceae
Regulator type: Transcription factor
Regulation mode: activator (repressor)
Size: 3 genes in 2 operons
Method: comparative genomics reconstruction; positions are relative to the first gene's start codon

Regulated operons:
Operon copZ-cueR
  Site: CCCCTGACATCATGGCAAGGT at -110 (score 4.9)
  copZ (Aave_0033): Copper chaperone
  cueR (Aave_0032): Copper resistance ranscriptional regulator, MerR family
Operon copA
  Site: ACCTTGCCATGATGTCAGGGG at -34 (score 4.9)
  copA (Aave_0034): Copper-translocating P-type ATPase (EC 3.6.3.4)
